Circadian clock
Organism: Homo sapiens
SIGNOR pathway: SIGNOR-CC

Causal relations, from stimulus to outcome:
1. ARNTL (Basic helix-loop-helix ARNT-like protein 1) [receptor] is a component of CLOCK/BMAL1 (complex).
  Evidence (PMID 22653727; in vitro): Crystal structure of the heterodimeric CLOCK:BMAL1 transcriptional activator complex The structure of the CLOCK:BMAL1 complex is a starting point for understanding at an atomic level the mechanism driving the mammalian circadian clock.
2. NPAS2 (Neuronal PAS domain-containing protein 2) is a component of BMAL1/NPAS2 (complex).
  Evidence (PMID 20817722; Homo sapiens): The mammalian clock is regulated at the cellular level by a transcriptional/translational feedback loop. BMAL1/clock (or NPAS2) heterodimers activate the expression of the period (PER) and cryptochrome (CRY) genes acting as transcription factors directed to the PER and CRY promoters via E-box elements.
3. CLOCK (Circadian locomoter output cycles protein kaput) [nuclear factor] is a component of CLOCK/BMAL1 (complex).
  Evidence (PMID 22653727; in vitro): Crystal structure of the heterodimeric CLOCK:BMAL1 transcriptional activator complex The structure of the CLOCK:BMAL1 complex is a starting point for understanding at an atomic level the mechanism driving the mammalian circadian clock.
4. CLOCK [nuclear factor] is a component of CLOCK/BMAL2 (complex).
  Evidence (PMID 19605937): Like BMAL1, its paralog BMAL2 dimerizes with CLOCK to activate the E-box-dependent transcription
5. CLOCK [nuclear factor] is a component of BMAL1/NPAS2 (complex).
  Evidence (PMID 20817722; Homo sapiens): The mammalian clock is regulated at the cellular level by a transcriptional/translational feedback loop. BMAL1/clock (or NPAS2) heterodimers activate the expression of the period (PER) and cryptochrome (CRY) genes acting as transcription factors directed to the PER and CRY promoters via E-box elements.
6. SERPINE1 (Plasminogen activator inhibitor 1) [extracellular] down-regulates Fibrinolysis (phenotype) [extracellular] (indirect).
  Evidence (PMID 19387897; Homo sapiens): Plasma PAI-1 levels robustly fluctuate in a circadian manner and consequently contribute to hypofibrinolysis during the early morning. The circadian expression of PAI-1 gene is thought to be directly regulated by the circadian clock proteins such as CLOCK and BMAL1/BMAL2 which drive the endogenous biological clock. Plasma PAI-1 levels are increased in the beginning of the active phase in both diurnal humans and in nocturnal rodents, suggesting that the rhythmic PAI-1 expression is commonly indispensable for organisms.
7. RORA (Nuclear receptor ROR-alpha) [receptor] increases the expression of ARNTL [receptor] by transcriptional regulation.
  Evidence (PMID 24737872; Homo sapiens): As RORs function as transcriptional activators and their expression correlates with histone acetylation and chromatin accessibility, RORs are thought to function as positive regulators of Bmal1 expression at its peak levels, whereas REV-ERBs block ROR and negatively regulate Bmal1 at the trough of its expression.
  Evidence (PMID 20817722; Homo sapiens): Direct Regulation of the NPAS2 Promoter by RORα and REV-ERBα. it appears in the context of the NPAS2 promoter RORα functions as a transcriptional activator, but REV-ERBα may only function as an inhibitor of RORα activity by blocking binding.
8. RORA [receptor] increases the expression of NPAS2 by transcriptional regulation.
  Evidence (PMID 20817722; Homo sapiens, Hep-G2 cell): Direct Regulation of the NPAS2 Promoter by RORα and REV-ERBα. it appears in the context of the NPAS2 promoter RORα functions as a transcriptional activator, but REV-ERBα may only function as an inhibitor of RORα activity by blocking binding.
9. RORA [receptor] down-regulates the activity of NR1D1 [nuclear factor] by binding.
  Evidence (PMID 20817722; Homo sapiens, Hep-G2 cell): Direct Regulation of the NPAS2 Promoter by RORα and REV-ERBα. it appears in the context of the NPAS2 promoter RORα functions as a transcriptional activator, but REV-ERBα may only function as an inhibitor of RORα activity by blocking binding.
10. glucocorticoid (small molecule) up-regulates the activity of NR3C1 [nuclear factor] by binding.
  Evidence (PMID 18049904; Homo sapiens): Glucocorticoid action in cells is mediated by a specific receptor protein, the glucocorticoid receptor (GR). GR is a member of a superfamily of ligand-inducible transcription factors that control a variety of physiological functions; such as, metabolism, development, and reproduction.
11. CSNK1D (Casein kinase I isoform delta) destabilizes PER1 by phosphorylation.
  Evidence (PMID 11865049; Mus musculus): We show here that mPer proteins, negative limbs of the autoregulatory loop, are specific substrates for CKIepsilon and CKIdelta. The CKI phosphorylation of mPer1 and mPer3 proteins results in their rapid degradation, which is dependent on the ubiquitin-proteasome pathway.
  Evidence (PMID 11165242; Homo sapiens): Human casein kinase Idelta phosphorylation of human circadian clock proteins period 1 and 2. We have now extended our previous studies to show that human casein kinase Idelta (hCKIdelta), the closest homologue to hCKIepsilon, associates with and phosphorylates hPER1 and causes protein instability. Furthermore, we observed that both hCKIdelta and hCKIepsilon phosphorylated and caused protein instability of human period 2 protein (hPER2).
12. CSNK1D destabilizes PER2 by phosphorylation.
  Evidence (PMID 11165242; Homo sapiens): Human casein kinase Idelta phosphorylation of human circadian clock proteins period 1 and 2. We have now extended our previous studies to show that human casein kinase Idelta (hCKIdelta), the closest homologue to hCKIepsilon, associates with and phosphorylates hPER1 and causes protein instability. Furthermore, we observed that both hCKIdelta and hCKIepsilon phosphorylated and caused protein instability of human period 2 protein (hPER2).
13. CSNK1D destabilizes PER3 by phosphorylation.
  Evidence (PMID 11865049; Mus musculus): We show here that mPer proteins, negative limbs of the autoregulatory loop, are specific substrates for CKIepsilon and CKIdelta. The CKI phosphorylation of mPer1 and mPer3 proteins results in their rapid degradation, which is dependent on the ubiquitin-proteasome pathway.
14. CSNK1E (Casein kinase I isoform epsilon) destabilizes PER1 by phosphorylation.
  Evidence (PMID 11865049; Mus musculus): We show here that mPer proteins, negative limbs of the autoregulatory loop, are specific substrates for CKIepsilon and CKIdelta. The CKI phosphorylation of mPer1 and mPer3 proteins results in their rapid degradation, which is dependent on the ubiquitin-proteasome pathway.
15. CSNK1E destabilizes PER3 by phosphorylation.
  Evidence (PMID 11865049; Mus musculus): We show here that mPer proteins, negative limbs of the autoregulatory loop, are specific substrates for CKIepsilon and CKIdelta. The CKI phosphorylation of mPer1 and mPer3 proteins results in their rapid degradation, which is dependent on the ubiquitin-proteasome pathway.
16. CSNK1E destabilizes PER2 by phosphorylation.
  Evidence (PMID 15767683; Mus musculus): The mammalian circadian regulatory proteins PER1 and PER2 undergo a daily cycle of accumulation followed by phosphorylation and degradation. CKIepsilon-mediated phosphorylation of PER2 recruits the ubiquitin ligase adapter protein beta-TrCP to a specific site, and dominant negative beta-TrCP blocks phosphorylation-dependent degradation of mPER2. These results provide a biochemical mechanism and functional relevance for the observed phosphorylation-degradation cycle of mammalian PER2.
17. RAI1 (Retinoic acid-induced protein 1) increases the expression of CLOCK [nuclear factor] by transcriptional regulation.
  Evidence (PMID 22578325; Mus musculus): RAI1 Transcriptionally Activates CLOCK via an Intron 1 Enhancer Element. data suggest that RAI1 binds, directly or in a complex, to the first intron of CLOCK and enhances its transcriptional activity in vitro, supporting RAI1 as a positive regulator of CLOCK and an important part of the circadian loop of transcription. Data further show that haploinsufficiency of RAI1 and Rai1 in SMS fibroblasts and the mouse hypothalamus, respectively, results in the transcriptional dysregulation of the circadian clock and causes altered expression and regulation of multiple circadian genes, including PER2, PER3, CRY1, BMAL1, and others.
18. SIRT6 (NAD-dependent protein deacylase sirtuin-6) up-regulates the activity of CLOCK/BMAL1 (complex) by binding.
  Evidence (PMID 25083875; Homo sapiens, HEK-293 cell): SIRT6 is involved in circadian control of gene expression and metabolism. SIRT6 Interacts with CLOCK:BMAL1 and Controls Their Chromatin Recruitment. SIRT6 physically interacts with CLOCK and BMAL1, individually or together, as shown by coimmunoprecipitation (co-IP) (Figures 4A and 4B). SIRT6 directs chromatin recruitment of CLOCK:BMAL1 and SREBP1.
19. SIRT6 up-regulates the activity of SREBF1 [nuclear factor] by binding.
  Evidence (PMID 25083875; Homo sapiens, HEK-293 cell): SIRT6 directs chromatin recruitment of CLOCK:BMAL1 and SREBP1.Importantly, SIRT6 also controls SREBP-1 recruitment to target promoters, such as Fasn, and helps maintain proper cyclic transcription. In fact, circadian metabolomics analyses reveal that SIRT6 controls lipid metabolism, contributing to the regulation of pathways involved in fatty acid synthesis and beta oxidation, triglyceride storage, signaling, and cellular membrane lipids.
20. RORB (Nuclear receptor ROR-beta) increases the expression of ARNTL [receptor] by transcriptional regulation.
  Evidence (PMID 24737872; Homo sapiens): As RORs function as transcriptional activators and their expression correlates with histone acetylation and chromatin accessibility, RORs are thought to function as positive regulators of Bmal1 expression at its peak levels, whereas REV-ERBs block ROR and negatively regulate Bmal1 at the trough of its expression.
21. AMPK (complex: PRKAB2, PRKAG1, PRKAA2, PRKAA1, PRKAG3, PRKAG2, PRKAB1) up-regulates PPARGC1A [nuclear factor] by phosphorylation at Ser539 (SLFNVSPsCSSFNSP), Thr178 (NHNHRIRtNPAIVKT).
  Evidence (PMID 17609368; Homo sapiens, muscle, skeletal muscle): Ampk phosphorylates pgc-1alpha directly both in vitro and in cells. These direct phosphorylations of the pgc-1alpha protein at threonine-177 and serine-538.
22. AMPK (complex) destabilizes CRY1 by phosphorylation at Ser71 (ANLRKLNsRLFVIRG), Ser280 (YKKVKKNsSPPLSLY).
  Evidence (PMID 19833968; Homo sapiens): We demonstrated that the nutrient-responsive adenosine monophosphate-activated protein kinase (AMPK) phosphorylates and destabilizes the clock component cryptochrome 1 (CRY1). In mouse livers, AMPK activity and nuclear localization were rhythmic and inversely correlated with CRY1 nuclear protein abundance. Stimulation of AMPK destabilized cryptochromes and altered circadian rhythms, and mice in which the AMPK pathway was genetically disrupted showed alterations in peripheral clocks. Phosphorylation of S71 or S280 by AMPK destabilizes CRY1
23. SCF-betaTRCP (complex: SKP1, CUL1, BTRC) destabilizes PER2 by ubiquitination.
  Evidence (PMID 17876059; Homo sapiens): Here, the authors show that the F-box protein beta-transducin repeat containing protein 1 (beta-TrCP1) as part of the E3 ubiquitin ligase complex is an essential component of the mammalian circadian oscillator. Down-regulation of endogenous beta-TrCP1 as well as expression of a dominant-negative form both result in lengthening of the circadian period in oscillating fibroblasts. These phenotypes are due to an impaired degradation of PERIOD (PER) proteins, since expression of beta-TrCP interaction-deficient PER2 variants--but not wild-type PER2--results in a dramatic stabilization of PER2 protein as well as in the disruption of circadian rhythmicity.
24. RORC (Nuclear receptor ROR-gamma) [nuclear factor] increases the expression of ARNTL [receptor] by transcriptional regulation.
  Evidence (PMID 24737872; Homo sapiens): As RORs function as transcriptional activators and their expression correlates with histone acetylation and chromatin accessibility, RORs are thought to function as positive regulators of Bmal1 expression at its peak levels, whereas REV-ERBs block ROR and negatively regulate Bmal1 at the trough of its expression.
25. NR1D2 (Nuclear receptor subfamily 1 group D member 2) [nuclear factor] represses the expression of ARNTL [receptor] by transcriptional regulation.
  Evidence (PMID 24577401; Homo sapiens): A retinoic acid receptor-related orphan receptor (ROR) response element within the BMAL1 promoter is responsive to both ROR and REV-ERB (encoded by the genes NR1D1 and NR1D2); ROR activates the transcription of BMAL1, whereas REV-ERB suppresses its transcription.
26. ARNTL [receptor] increases the expression of PPARA [nuclear factor] by transcriptional regulation.
  Evidence (PMID 16556735; Mus musculus, liver): We demonstrate that PPARalpha plays a specific role in the peripheral circadian control because it is required to maintain the circadian rhythm of the master clock gene brain and muscle Arnt-like protein 1 (bmal1) in vivo. This regulation occurs via a direct binding of PPARalpha on a potential PPARalpha response element located in the bmal1 promoter. Reversely, BMAL1 is an upstream regulator of PPARalpha gene expression.
27. PER2 (Period circadian protein homolog 2) down-regulates the activity of CLOCK/BMAL1 (complex) by binding.
  Evidence (PMID 20817722; Homo sapiens): The mammalian clock is regulated at the cellular level by a transcriptional/translational feedback loop. BMAL1/clock (or NPAS2) heterodimers activate the expression of the period (PER) and cryptochrome (CRY) genes acting as transcription factors directed to the PER and CRY promoters via E-box elements. PER and CRY proteins form heterodimers and suppress the activity of the BMAL1/clock (or NPAS2) completing the feedback loop.
28. PER2 down-regulates the activity of BMAL1/NPAS2 (complex) by binding.
  Evidence (PMID 20817722; Homo sapiens): The mammalian clock is regulated at the cellular level by a transcriptional/translational feedback loop. BMAL1/clock (or NPAS2) heterodimers activate the expression of the period (PER) and cryptochrome (CRY) genes acting as transcription factors directed to the PER and CRY promoters via E-box elements. PER and CRY proteins form heterodimers and suppress the activity of the BMAL1/clock (or NPAS2) completing the feedback loop.
29. PER1 (Period circadian protein homolog 1) down-regulates the activity of CLOCK/BMAL1 (complex) by binding.
  Evidence (PMID 20817722; Homo sapiens): The mammalian clock is regulated at the cellular level by a transcriptional/translational feedback loop. BMAL1/clock (or NPAS2) heterodimers activate the expression of the period (PER) and cryptochrome (CRY) genes acting as transcription factors directed to the PER and CRY promoters via E-box elements. PER and CRY proteins form heterodimers and suppress the activity of the BMAL1/clock (or NPAS2) completing the feedback loop.
30. PER1 down-regulates the activity of BMAL1/NPAS2 (complex) by binding.
  Evidence (PMID 20817722; Homo sapiens): The mammalian clock is regulated at the cellular level by a transcriptional/translational feedback loop. BMAL1/clock (or NPAS2) heterodimers activate the expression of the period (PER) and cryptochrome (CRY) genes acting as transcription factors directed to the PER and CRY promoters via E-box elements. PER and CRY proteins form heterodimers and suppress the activity of the BMAL1/clock (or NPAS2) completing the feedback loop.
31. CRY1 (Cryptochrome-1) down-regulates the activity of CLOCK/BMAL1 (complex) by binding.
  Evidence (PMID 20817722; Homo sapiens): The mammalian clock is regulated at the cellular level by a transcriptional/translational feedback loop. BMAL1/clock (or NPAS2) heterodimers activate the expression of the period (PER) and cryptochrome (CRY) genes acting as transcription factors directed to the PER and CRY promoters via E-box elements. PER and CRY proteins form heterodimers and suppress the activity of the BMAL1/clock (or NPAS2) completing the feedback loop.
32. CRY1 down-regulates the activity of BMAL1/NPAS2 (complex) by binding.
  Evidence (PMID 20817722; Homo sapiens): The mammalian clock is regulated at the cellular level by a transcriptional/translational feedback loop. BMAL1/clock (or NPAS2) heterodimers activate the expression of the period (PER) and cryptochrome (CRY) genes acting as transcription factors directed to the PER and CRY promoters via E-box elements. PER and CRY proteins form heterodimers and suppress the activity of the BMAL1/clock (or NPAS2) completing the feedback loop.
33. CLOCK/BMAL1 (complex: ARNTL, CLOCK) increases the expression of SERPINE1 [extracellular] by transcriptional regulation.
  Evidence (PMID 22198637; Homo sapiens, colorectal cancer cell): Both CLOCK:ARNTL and CLOCK:ARNTL2 heterodimers powerfully activate the promoter of the PAI-1 gene, officially called SERPINE1 and located on the seventh chromosome (7q21.3-q22), underlying the circadian variation in circulating PAI-1
34. CLOCK/BMAL1 (complex) increases the expression of PER1 by transcriptional regulation (indirect).
  Evidence (PMID 22750052): Mammalian clocks are primarily based on a transcription and translation feedback loop in which a heterodimeric complex of the transcription factors CLOCK (circadian locomotor output cycles kaput) and BMAL1 (brain and muscle Arnt-like protein 1) activates the expression of its own repressors, the period (PER1-3) and cryptochrome (CRY1,2) proteins.
35. CLOCK/BMAL1 (complex) increases the expression of PER3 by transcriptional regulation (indirect).
  Evidence (PMID 22750052): Mammalian clocks are primarily based on a transcription and translation feedback loop in which a heterodimeric complex of the transcription factors CLOCK (circadian locomotor output cycles kaput) and BMAL1 (brain and muscle Arnt-like protein 1) activates the expression of its own repressors, the period (PER1-3) and cryptochrome (CRY1,2) proteins.
36. CLOCK/BMAL1 (complex) increases the expression of CRY1 by transcriptional regulation (indirect).
  Evidence (PMID 22750052): Mammalian clocks are primarily based on a transcription and translation feedback loop in which a heterodimeric complex of the transcription factors CLOCK (circadian locomotor output cycles kaput) and BMAL1 (brain and muscle Arnt-like protein 1) activates the expression of its own repressors, the period (PER1-3) and cryptochrome (CRY1,2) proteins.
37. CLOCK/BMAL1 (complex) increases the expression of PER2 by transcriptional regulation (indirect).
  Evidence (PMID 22750052): Mammalian clocks are primarily based on a transcription and translation feedback loop in which a heterodimeric complex of the transcription factors CLOCK (circadian locomotor output cycles kaput) and BMAL1 (brain and muscle Arnt-like protein 1) activates the expression of its own repressors, the period (PER1-3) and cryptochrome (CRY1,2) proteins.
38. CLOCK/BMAL1 (complex) increases the expression of DBP by transcriptional regulation.
  Evidence (PMID 30100984; Mus musculus, liver): The albumin D-box binding protein (DBP) is a member of the PAR bZip (proline and acidic amino acid-rich basic leucine zipper) transcription factor family and functions as important regulator of circadian core and output gene expression. Gene expression of DBP itself is under the control of E-box-dependent binding by the Bmal1-Clock heterodimer and CRE-dependent binding by the cAMP responsive element binding protein (CREB).
39. CLOCK/BMAL1 (complex) increases the expression of CRY2 by transcriptional regulation (indirect).
  Evidence (PMID 22750052): Mammalian clocks are primarily based on a transcription and translation feedback loop in which a heterodimeric complex of the transcription factors CLOCK (circadian locomotor output cycles kaput) and BMAL1 (brain and muscle Arnt-like protein 1) activates the expression of its own repressors, the period (PER1-3) and cryptochrome (CRY1,2) proteins.
40. CLOCK/BMAL1 (complex) increases the expression of NAMPT by transcriptional regulation.
  Evidence (PMID 19299583; Mus musculus): Here we report that both the rate-limiting enzyme in mammalian nicotinamide adenine dinucleotide (NAD+) biosynthesis, nicotinamide phosphoribosyltransferase (NAMPT), and levels of NAD+ display circadian oscillations that are regulated by the core clock machinery in mice. Inhibition of NAMPT promotes oscillation of the clock gene Per2 by releasing CLOCK:BMAL1 from suppression by SIRT1. In turn, the circadian transcription factor CLOCK binds to and up-regulates Nampt, thus completing a feedback loop involving NAMPT/NAD+ and SIRT1/CLOCK:BMAL1. Transduction of Clock/Bmal1 into mouse embryonic fibroblasts appeared to up-regulate Nampt expression ∼1.6-fold (Fig. 3E).
41. NR3C1 (Glucocorticoid receptor) [nuclear factor] increases the expression of PER1 by transcriptional regulation.
  Evidence (PMID 19805059; Homo sapiens): GR directly regulates transcription of circadian clock components in mouse and human primary MSCs. Per2, E4bp4, Per1, and Timeless rapidly respond to glucocorticoid stimulation. Primary glucocorticoid receptor (GR) target genes are those at which GR occupies a nearby genomic glucocorticoid response element (GRE) and regulates target gene transcription
42. NR3C1 [nuclear factor] increases the expression of PER2 by transcriptional regulation.
  Evidence (PMID 19805059; Homo sapiens): GR directly regulates transcription of circadian clock components in mouse and human primary MSCs. Per2, E4bp4, Per1, and Timeless rapidly respond to glucocorticoid stimulation. Primary glucocorticoid receptor (GR) target genes are those at which GR occupies a nearby genomic glucocorticoid response element (GRE) and regulates target gene transcription
43. NR3C1 [nuclear factor] increases the expression of TIMELESS by transcriptional regulation.
  Evidence (PMID 19805059; Homo sapiens): GR directly regulates transcription of circadian clock components in mouse and human primary MSCs. Per2, E4bp4, Per1, and Timeless rapidly respond to glucocorticoid stimulation. Primary glucocorticoid receptor (GR) target genes are those at which GR occupies a nearby genomic glucocorticoid response element (GRE) and regulates target gene transcription
44. NR3C1 [nuclear factor] increases the expression of NFIL3 [nuclear factor] by transcriptional regulation.
  Evidence (PMID 19805059; Homo sapiens): GR directly regulates transcription of circadian clock components in mouse and human primary MSCs. Per2, E4bp4, Per1, and Timeless rapidly respond to glucocorticoid stimulation. Primary glucocorticoid receptor (GR) target genes are those at which GR occupies a nearby genomic glucocorticoid response element (GRE) and regulates target gene transcription
45. NR1D1 (Nuclear receptor subfamily 1 group D member 1) [nuclear factor] represses the expression of ARNTL [receptor] by transcriptional regulation.
  Evidence (PMID 24577401; Homo sapiens): A retinoic acid receptor-related orphan receptor (ROR) response element within the BMAL1 promoter is responsive to both ROR and REV-ERB (encoded by the genes NR1D1 and NR1D2); ROR activates the transcription of BMAL1, whereas REV-ERB suppresses its transcription.
  Evidence (PMID 20817722; Homo sapiens): In this study, we found that NPAS2, like BMAL1, is a direct target gene of RORα and REV-ERBα. it appears in the context of the NPAS2 promoter RORα functions as a transcriptional activator, but REV-ERBα may only function as an inhibitor of RORα activity by blocking binding.
46. NR1D1 [nuclear factor] represses the expression of NPAS2 by transcriptional regulation.
  Evidence (PMID 20817722; Homo sapiens, Hep-G2 cell): In this study, we found that NPAS2, like BMAL1, is a direct target gene of RORα and REV-ERBα. it appears in the context of the NPAS2 promoter RORα functions as a transcriptional activator, but REV-ERBα may only function as an inhibitor of RORα activity by blocking binding.
47. NR1D1 [nuclear factor] up-regulates Adipogenesis (phenotype) (indirect).
  Evidence (PMID 12821652; Mus musculus, 3T3-L1 cell): Mutations of the 5' or 3' half-sites of the response element totally abrogated PPARgamma binding and transcriptional activation, identifying this site as a novel type of functional PPARgamma response element. Finally, ectopic expression of Rev-Erbalpha in 3T3-L1 preadipocytes potentiated adipocyte differentiation induced by the PPARgamma ligand rosiglitazone. These results identify Rev-Erbalpha as a target gene of PPARgamma in adipose tissue and demonstrate a role for this nuclear receptor as a promoter of adipocyte differentiation.
48. SREBF1 (Sterol regulatory element-binding protein 1) [nuclear factor] up-regulates the activity of PPARG [nuclear factor] (indirect).
  Evidence (PMID 9539737; Mus musculus): Finally, we demonstrate directly that cells expressing ADD1/SREBP1 produce and secrete lipid molecule(s) that bind directly to PPARgamma, displacing the binding of radioactive thiazolidinedione ligands
49. SREBF1 [nuclear factor] increases the expression of FASN by transcriptional regulation.
  Evidence (PMID 16308421; Homo sapiens): Well-described targets of srebp-1 and the carbohydrate response element binding protein (chrebp), which include the following: fatty acid synthase (fas), acetyl coa carboxylase (acc1), and liver pyruvate kinase (l-pk)
50. PPARGC1A (Peroxisome proliferator-activated receptor gamma coactivator 1-alpha) [nuclear factor] increases the expression of ARNTL [receptor] by transcriptional regulation.
  Evidence (PMID 17476214; Homo sapiens): Transcriptional coactivator PGC-1α integrates the mammalian clock and energy metabolism. Here we show that PGC-1alpha (Ppargc1a), a transcriptional coactivator that regulates energy metabolism, is rhythmically expressed in the liver and skeletal muscle of mice. PGC-1alpha stimulates the expression of clock genes, notably Bmal1 (Arntl) and Rev-erbalpha (Nr1d1), through coactivation of the ROR family of orphan nuclear receptors.
51. PPARGC1A [nuclear factor] increases the expression of NR1D1 [nuclear factor] by transcriptional regulation.
  Evidence (PMID 17476214; Homo sapiens, Hep-G2 cell): Transcriptional coactivator PGC-1α integrates the mammalian clock and energy metabolism. Here we show that PGC-1alpha (Ppargc1a), a transcriptional coactivator that regulates energy metabolism, is rhythmically expressed in the liver and skeletal muscle of mice. PGC-1alpha stimulates the expression of clock genes, notably Bmal1 (Arntl) and Rev-erbalpha (Nr1d1), through coactivation of the ROR family of orphan nuclear receptors. Chromatin immunoprecipitation (ChIP) assays in HepG2 cells indicate that PGC-1α is present near RORE on the proximal Bmal1 promoter.These results indicate that PGC-1α activates Bmal1 transcription by altering the local chromatin environment from a repressive to an active state.
52. PPARGC1A [nuclear factor] up-regulates Gluconeogenesis (phenotype) (indirect).
  Evidence (PMID 20640476; Homo sapiens): However, in contrast to the role of AMPK, most reports to date indicate that PGC-1a induces gluconeogenesis
53. NAMPT (Nicotinamide phosphoribosyltransferase) up-regulates the quantity of NAD(1-) (small molecule) by chemical modification.
  Evidence (PMID 12555668; Homo sapiens): Pre-B-cell colony-enhancing factor, whose expression is up-regulated in activated lymphocytes, is a nicotinamide phosphoribosyltransferase, a cytosolic enzyme involved in NAD biosynthesi
54. FASN (Fatty acid synthase) up-regulates Fatty_Acid_Biosynthesis (phenotype) (indirect).
  Evidence (PMID 9356448; Homo sapiens): Our model of the native fatty acid synthase (FAS) depicts it as a dimer of two identical multifunctional proteins (Mr approximately 272,000) arranged in an antiparallel configuration so that the active Cys-SH of the beta-ketoacyl synthase of one subunit (where the acyl group is attached) is juxtaposed within 2 A of the pantetheinyl-SH of the second subunit (where the malonyl group is bound). This arrangement generates two active centers for fatty acid synthesis and predicts that if we have two appropriate halves of the monomer, we should be able to reconstitute an active fatty acid-synthesizing site
55. DBP (D site-binding protein) up-regulates Gluconeogenesis (phenotype) (indirect).
  Evidence (PMID 21633182; Homo sapiens): In addition to NHRs, Dbp, a known clock target gene, regulates expression of key metabolic genes involved in gluconeogenesis and lipogenesis (60). Because DBP levels change 100-fold in response to CLOCK/BMAL1 activation, it is conceivable that DBP generates circadian oscillation in metabolic processes such as gluconeogenesis.
56. CRY2 (Cryptochrome-2) down-regulates the activity of CLOCK/BMAL1 (complex) by binding.
  Evidence (PMID 20817722; Homo sapiens): The mammalian clock is regulated at the cellular level by a transcriptional/translational feedback loop. BMAL1/clock (or NPAS2) heterodimers activate the expression of the period (PER) and cryptochrome (CRY) genes acting as transcription factors directed to the PER and CRY promoters via E-box elements. PER and CRY proteins form heterodimers and suppress the activity of the BMAL1/clock (or NPAS2) completing the feedback loop.
57. CRY2 down-regulates the activity of BMAL1/NPAS2 (complex) by binding.
  Evidence (PMID 20817722; Homo sapiens): The mammalian clock is regulated at the cellular level by a transcriptional/translational feedback loop. BMAL1/clock (or NPAS2) heterodimers activate the expression of the period (PER) and cryptochrome (CRY) genes acting as transcription factors directed to the PER and CRY promoters via E-box elements. PER and CRY proteins form heterodimers and suppress the activity of the BMAL1/clock (or NPAS2) completing the feedback loop.
58. TIMELESS (Protein timeless homolog) up-regulates the activity of CRY1 by binding.
  Evidence (PMID 23418588; Chlorocebus aethiops): We performed a detailed molecular characterization of TIM interactions with the core clock protein CRY1 and the DNA damage signal transducer CHK1, and found that the N-terminus of TIM is required for association with both proteins, as well as for homodimerization.
59. CLOCK/BMAL2 (complex: CLOCK, ARNTL2) increases the expression of SERPINE1 [extracellular] by transcriptional regulation.
  Evidence (PMID 22198637; Homo sapiens, colorectal cancer cell): Both CLOCK:ARNTL and CLOCK:ARNTL2 heterodimers powerfully activate the promoter of the PAI-1 gene, officially called SERPINE1 and located on the seventh chromosome (7q21.3-q22), underlying the circadian variation in circulating PAI-1
60. BMAL1/NPAS2 (complex: CLOCK, NPAS2) increases the expression of PER1 by transcriptional regulation.
  Evidence (PMID 20817722; Homo sapiens): The mammalian clock is regulated at the cellular level by a transcriptional/translational feedback loop. BMAL1/clock (or NPAS2) heterodimers activate the expression of the period (PER) and cryptochrome (CRY) genes acting as transcription factors directed to the PER and CRY promoters via E-box elements.
61. BMAL1/NPAS2 (complex) increases the expression of PER2 by transcriptional regulation.
  Evidence (PMID 20817722; Homo sapiens): The mammalian clock is regulated at the cellular level by a transcriptional/translational feedback loop. BMAL1/clock (or NPAS2) heterodimers activate the expression of the period (PER) and cryptochrome (CRY) genes acting as transcription factors directed to the PER and CRY promoters via E-box elements.
62. BMAL1/NPAS2 (complex) increases the expression of CRY1 by transcriptional regulation.
  Evidence (PMID 20817722; Homo sapiens): The mammalian clock is regulated at the cellular level by a transcriptional/translational feedback loop. BMAL1/clock (or NPAS2) heterodimers activate the expression of the period (PER) and cryptochrome (CRY) genes acting as transcription factors directed to the PER and CRY promoters via E-box elements.
63. BMAL1/NPAS2 (complex) increases the expression of CRY2 by transcriptional regulation.
  Evidence (PMID 20817722; Homo sapiens): The mammalian clock is regulated at the cellular level by a transcriptional/translational feedback loop. BMAL1/clock (or NPAS2) heterodimers activate the expression of the period (PER) and cryptochrome (CRY) genes acting as transcription factors directed to the PER and CRY promoters via E-box elements.
64. PPARG (Peroxisome proliferator-activated receptor gamma) [nuclear factor] increases the expression of ARNTL [receptor] by transcriptional regulation.
  Evidence (PMID 19041764; Mus musculus): Rosiglitazone treatment induced aortic expression of Bmal1 mRNA, and ChIP and promoter assays revealed that Bmal1 is a direct PPARgamma target gene. These studies have uncovered a role for vascular PPARgamma as a peripheral factor participating in regulation of cardiovascular rhythms.
65. PPARG [nuclear factor] increases the expression of NR1D1 [nuclear factor] by transcriptional regulation.
  Evidence (PMID 12821652; Mus musculus, 3T3-L1 cell): Mutations of the 5' or 3' half-sites of the response element totally abrogated PPARgamma binding and transcriptional activation, identifying this site as a novel type of functional PPARgamma response element. Finally, ectopic expression of Rev-Erbalpha in 3T3-L1 preadipocytes potentiated adipocyte differentiation induced by the PPARgamma ligand rosiglitazone. These results identify Rev-Erbalpha as a target gene of PPARgamma in adipose tissue and demonstrate a role for this nuclear receptor as a promoter of adipocyte differentiation.
66. PPARA (Peroxisome proliferator-activated receptor alpha) [nuclear factor] increases the expression of ARNTL [receptor] by transcriptional regulation.
  Evidence (PMID 16556735; Mus musculus): We demonstrate that PPARalpha plays a specific role in the peripheral circadian control because it is required to maintain the circadian rhythm of the master clock gene brain and muscle Arnt-like protein 1 (bmal1) in vivo. This regulation occurs via a direct binding of PPARalpha on a potential PPARalpha response element located in the bmal1 promoter. Reversely, BMAL1 is an upstream regulator of PPARalpha gene expression.
67. PPARA [nuclear factor] up-regulates Fatty_acid_oxidation (phenotype) (indirect).
  Evidence (PMID 18836859; Homo sapiens, skeletal muscle, kidney): PPAR-α is predominantly expressed in the liver and skeletal muscles, participating in fatty-acids catabolism. PPAR-α also activates fatty-acid oxidation in the kidney, skeletal muscles, and heart
68. NFIL3 (Nuclear factor interleukin-3-regulated protein) [nuclear factor] represses the expression of PER1 by transcriptional regulation.
  Evidence (PMID 11316793; Homo sapiens): E4BP4, a basic leucine zipper transcription factor, contains a DNA-binding domain closely related to DBP, HLF, and TEF, which are PAR proteins. Here, we show that the phase of e4bp4 mRNA rhythm is opposite to that of the dbp, hlf, and tef rhythms in the suprachiasmatic nucleus (SCN), the mammalian circadian center, and the liver. The protein levels of E4BP4 and DBP also fluctuate in almost the opposite phase. All PAR proteins activate, whereas E4BP4 suppresses the mPer1 promoter through the same sequence
69. NAD(1-) (small molecule) up-regulates the activity of SIRT1 by binding.
  Evidence (PMID 10693811; Homo sapiens): Here we show that yeast and mouse Sir2 proteins are nicotinamide adenine dinucleotide (NAD)-dependent histone deacetylases
70. SIRT1 (NAD-dependent protein deacetylase sirtuin-1) increases the expression of PPARGC1A [nuclear factor] by transcriptional regulation.
  Evidence (PMID 21633182; Homo sapiens): Interestingly, SIRT1 suppresses PPARγ but activates PGC-1α , and thus affects the clock network through multiple mechanisms.
71. SIRT1 down-regulates the activity of CLOCK/BMAL1 (complex) by binding.
  Evidence (PMID 19299583): Using Per2:luciferase transcriptional reporter assays in HEK293 cells (Fig. 2C-E; S2), we show that inhibition of NAMPT by FK866 led to a significant increase in the CLOCK:BMAL1-driven transcription of the Per2:luciferase reporter (Fig. 2C), indicating that reduced NAMPT-mediated NAD+ biosynthesis released CLOCK:BMAL1 from the SIRT1-dependent suppression.
72. SIRT1 represses the expression of PPARG [nuclear factor] by transcriptional regulation.
  Evidence (PMID 21633182; Homo sapiens): Interestingly, SIRT1 suppresses PPARγ but activates PGC-1α , and thus affects the clock network through multiple mechanisms.

Genes: BMAL1, BMAL2, BTRC, CLOCK, CRY1, CRY2, CSNK1D, CSNK1E, CUL1, DBP, FASN, NAMPT, NFIL3, NPAS2, NR1D1, NR1D2, NR3C1, PER1, PER2, PER3, PPARA, PPARG, PPARGC1A, PRKAA1, PRKAA2, PRKAB1, PRKAB2, PRKAG1, PRKAG2, PRKAG3, RAI1, RORA, RORB, RORC, SERPINE1, SIRT1, SIRT6, SKP1, SREBF1, TIMELESS